MNXR122716: RXN-9224.c

Reaction: H(+) + O2 + NADPH + 2-all-trans-heptaprenylphenol = NADP(+) + 3-(all-trans-heptaprenyl)benzene-1,2-diol + H2O
Mass and charge balanced.
EC numbers: 1.14.13.-; 1.14.13.240 (2-polyprenylphenol 6-hydroxylase)

The same reaction in each source database:
- MetaCyc RXN-9224: 2-heptaprenylphenol + dioxygen + NADPH + H+ => 3-(all-trans-heptaprenyl)benzene-1,2-diol + H2O + NADP+
- Rhea 56120: 2-all-trans-heptaprenylphenol + NADPH + O2 + H(+) = 3-(all-trans-heptaprenyl)benzene-1,2-diol + NADP(+) + H2O
- ModelSEED rxn25458 (RXN-9224.c): NADPH + O2 + H+ + 2-heptaprenylphenol = H2O + NADP + 2-heptaprenyl-6-hydroxyphenol
